metsulfuron methyl
Megaleporinus obtusidens, Comparative Toxicogenomics Database, MeSH C050296

Metsulfuron methyl results in decreased activity of protein:
- ACHE (PMID 21036398)
